Inherited dysfunction of Sarcoplasmic Reticulum Ca2+ Handling and Arrhythmogenesis
Inherited dysfunction of Sarcoplasmic Reticulum Ca2+ Handling and Arrhythmogenesis. Silvia G Priori, et al. Circ Res. ;108(7):871-883. PMC3085083, F1

The left part of the diagram (in blue) depicts the mechanism of CICR, in which an action potential activates the voltage-dependent L-type Ca2+ channel, leading to a small Ca2+ influx. This Ca2+ entry opens the RyR2 channel in the sarcoplasmic reticulum (SR), resulting in SR Ca2+ release and muscle contraction. The right part of the diagram (in red) denotes the mechanism of SOICR, in which spontaneous SR Ca2+ release or Ca2+ spillover occurs under conditions of SR Ca2+ overload caused, for example, by stress via the beta-adrenergic receptor (b-AR)/protein kinase A (PKA)/phospholamban (PLB) signaling pathway. SOICR can activate the Na+/Ca2+ exchanger (Na/CaX), which, in turn, can lead to delayed afterdepolarizations (DADs) and triggered activities. (Illustration Credit: Cosmocyte/Ben Smith).
